Putrescine degradation in Escherichia coli (strain UTI89 / UPEC)

Class: Amine and polyamine degradation

Sub-pathway: 4-aminobutanal from putrescine (transaminase route)
Step 1 of 1: Putrescine aminotransferase, gene patA (UTI89_C3511), UniProt Q1R6Q7, EC 2.6.1.82, 2.6.1.29
  an alkane-alpha,omega-diamine + 2-oxoglutarate => an omega-aminoaldehyde + L-glutamate [RHEA:18217]
  putrescine + 2-oxoglutarate => 1-pyrroline + L-glutamate + H2O [RHEA:12268]
  cadaverine + 2-oxoglutarate => 5-aminopentanal + L-glutamate [RHEA:61624]
  Cofactors: pyridoxal 5'-phosphate
  Function: Catalyzes the aminotransferase reaction from putrescine to 2-oxoglutarate, leading to glutamate and 4-aminobutanal, which spontaneously cyclizes to form 1-pyrroline. This is the first step in one of two pathways for putrescine degradation, where putrescine is converted into 4-aminobutanoate (gamma-aminobutyrate or GABA) via 4-aminobutanal. Also functions as a cadaverine transaminase in a a L-lysine degradation pathway to succinate that proceeds via cadaverine, glutarate and L-2-hydroxyglutarate.
  Evidence for the pathway: by sequence model

Sub-pathway: 4-aminobutanoate from 4-aminobutanal
Step 1 of 1: Gamma-aminobutyraldehyde dehydrogenase, gene patD (UTI89_C1663), UniProt Q1RBX3, EC 1.2.1.19, 1.2.1.-
  4-aminobutanal + NAD(+) + H2O => 4-aminobutanoate + NADH + 2 H(+) [RHEA:19105]
  5-aminopentanal + NAD(+) + H2O => 5-aminopentanoate + NADH + 2 H(+) [RHEA:61632]
  Function: Catalyzes the oxidation 4-aminobutanal (gamma-aminobutyraldehyde) to 4-aminobutanoate (gamma-aminobutyrate or GABA). This is the second step in one of two pathways for putrescine degradation, where putrescine is converted into 4-aminobutanoate via 4-aminobutanal. Also functions as a 5-aminopentanal dehydrogenase in a a L-lysine degradation pathway to succinate that proceeds via cadaverine, glutarate and L-2-hydroxyglutarate.
  Evidence for the pathway: by sequence model
